Receptor: NTM
Organism: Homo sapiens
Protein name: Neurotrimin

Ligands in cell-cell communication lists:
CD79B (B-cell antigen receptor complex-associated protein beta chain): listed by Cellinker (via LIANA), NicheNet v2
ICOSLG (ICOS ligand): listed by Cellinker (via LIANA), NicheNet v2
OPCML (Opioid-binding protein/cell adhesion molecule): listed by Cellinker (via LIANA), NicheNet v2
LRRC4C (Leucine-rich repeat-containing protein 4C): listed by NicheNet v2
NEGR1 (Neuronal growth regulator 1): listed by NicheNet v2
NTM (Neurotrimin): listed by ConnectomeDB2025; PMID 30956130, 9801370
STAB1 (Stabilin-1): listed by Cellinker (via LIANA)
TNFRSF17 (Tumor necrosis factor receptor superfamily member 17): listed by Cellinker (via LIANA)